Transport systems of one family in the Transporter Classification Database (Putative transport proteins).

Uncharacterized protein of 1106 aas and 7 N-terminal TMSs.
  Example: UP of Lokiarchaeum sp. GC14_75
  Protein: kkk42912 - Candidatus Lokiarchaeum sp.

Uncharacterized protein of 950 aas and 7 TMSs.
  Example: UP of Candidatus Nitrosopelagicus brevis
  Protein: WP_048104312.1 - hypothetical protein - Candidatus Nitrosopelagicus brevis - 7 TMS

Uncharacterized protein of 910 aas and 7 TMSs
  Example: UP of Clostridium bornimense
  Protein: WP_044035693.1 - membrane protein - Clostridium bornimense - 7 TMS

The entry described above is The Large Prokaryotic COG1615 (COG1615) Family (TC 9.B.299).